Organism: Aspergillus clavatus (strain ATCC 1007 / CBS 513.65 / DSM 816 / NCTC 3887 / NRRL 1 / QM 1276 / 107)

Member: Polyketide synthase-nonribosomal peptide synthetase, gene ccsA, UniProt A1CLY8, EC 2.3.1.-, 6.3.2.-
  Function: Hybrid PKS-NRPS synthetase; part of the gene cluster that mediates the biosynthesis of the mycotoxins cytochalasins E and K (PubMed:21983160). The hybrid PKS-NRPS synthetase ccsA and the enoyl reductase ccsC are responsible for fusion of phenylalanine with an octaketide backbone and subsequent release of the stable tetramic acid precursor (PubMed:21983160, PubMed:27551732). The polyketide synthase module (PKS) of the PKS-NRPS ccsA is responsible for the synthesis of the octaketide backbone (PubMed:21983160). The downstream nonribosomal peptide synthetase (NRPS) amidates the carboxyl end of the octaketide with a phenylalanine (PubMed:21983160). A reductase-like domain (R) at the C-terminus catalyzes the reductive release of the polyketide-amino acid intermediate (PubMed:21983160). Because ccsA lacks a designated enoylreductase (ER) domain, the required activity is provided the enoyl reductase ccsC (PubMed:21983160, PubMed:27551732). Upon formation of the 11-membered carbocycle-fused perhydroisoindolone intermediate, a number of oxidative steps are required to afford the final cytochalasin E and K, including two hydroxylations at C17 and C18, one alcohol oxidation at C17, one epoxidation at C6 and C7 and two Baeyer-Villiger oxidations (PubMed:21983160). The oxidative modification at C17, C18 and the C6-C7 epoxidation are likely to be catalyzed by the two cytochrome P450 oxygenases ccsD and ccsG (PubMed:21983160). CcsD may be responsible for the epoxidation of the C6-C7 double bond (PubMed:21983160). CcsG may be responsible for the successive oxidative modifications at C17 and C18 (PubMed:21983160). The double Baeyer-Villiger oxidations of ketocytochalasin to precytochalasin and cytochalasin Z(16) are among the final steps leading to cytochalasin E and K and are catalyzed by ccsB (PubMed:21983160, PubMed:24838010). The first oxygen insertion step follows that of the classic BVMO mechanism, generating the ester precytochalasin (PubMed:24838010). Release of precytochalasin into an aqueous environment can generate the shunt product iso-precytochalasin through spontaneous isomerization (PubMed:24838010). Alternatively, precytochalasin can undergo further oxidation by ccsB to yield the in-line carbonate-containing cytochalasin Z(16) (PubMed:24838010). Cytochalasin Z(16) is a precursor to cytochalasin E and cytochalasin K, whereas iso-precytochalasin is a precursor to cytochalasin Z(17) and rosellichalasin (PubMed:21983160, PubMed:24838010). The hydrolyase ccsE may catalyze hydrolysis of epoxide bond in cytochalasin E to afford cytochalasin K (PubMed:21983160). The function of ccsF has not been assigned but it may play a role in post-PKS-NRPS biosynthetic step, resistance or transport of cytochalasins and related PKS-NRPS products (PubMed:21983160).
  Evidence for the pathway: experimental (PMID:21983160)
Member: Ketocytochalasin monooxygenase, gene ccsB, UniProt A1CLY7, EC 1.14.13.-
  ketocytochalasin + NADPH + O2 + H(+) = iso-precytochalasin + NADP(+) + H2O [RHEA:47700] PMID:24838010
  iso-precytochalasin + NADPH + O2 + H(+) = cytochalasin Z16 + NADP(+) + H2O [RHEA:47704] PMID:24838010
  Cofactors: FAD
  Evidence for the pathway: curator inference (PMID:21983160)
Member: Trans-enoyl reductase ccsC, gene ccsC, UniProt A1CLZ2, EC 1.-.-.-
  Function: Trans-enoyl reductase; part of the gene cluster that mediates the biosynthesis of a family of the mycotoxins cytochalasins E and K (PubMed:21983160). The hybrid PKS-NRPS synthetase ccsA and the enoyl reductase ccsC are responsible for fusion of phenylalanine with an octaketide backbone and subsequent release of the stable tetramic acid precursor (PubMed:21983160, PubMed:27551732). The polyketide synthase module (PKS) of the PKS-NRPS ccsA is responsible for the synthesis of the octaketide backbone (PubMed:21983160). The downstream nonribosomal peptide synthetase (NRPS) amidates the carboxyl end of the octaketide with a phenylalanine (PubMed:21983160). A reductase-like domain (R) at the C-terminus catalyzes the reductive release of the polyketide-amino acid intermediate (PubMed:21983160). Because ccsA lacks a designated enoylreductase (ER) domain, the required activity is provided the enoyl reductase ccsC (PubMed:21983160, PubMed:27551732). Upon formation of the 11-membered carbocycle-fused perhydroisoindolone intermediate, a number of oxidative steps are required to afford the final cytochalasin E and K, including two hydroxylations at C17 and C18, one alcohol oxidation at C17, one epoxidation at C6 and C7 and two Baeyer-Villiger oxidations (PubMed:21983160). The oxidative modification at C17, C18 and the C6-C7 epoxidation are likely to be catalyzed by the two cytochrome P450 oxygenases ccsD and ccsG (PubMed:21983160). CcsD may be responsible for the epoxidation of the C6-C7 double bond (PubMed:21983160). CcsG may be responsible for the successive oxidative modifications at C17 and C18 (PubMed:21983160). The double Baeyer-Villiger oxidations of ketocytochalasin to precytochalasin and cytochalasin Z(16) are among the final steps leading to cytochalasin E and K and are catalyzed by ccsB (PubMed:21983160, PubMed:24838010). The first oxygen insertion step follows that of the classic BVMO mechanism, generating the ester precytochalasin (PubMed:24838010). Release of precytochalasin into an aqueous environment can generate the shunt product iso-precytochalasin through spontaneous isomerization (PubMed:24838010). Alternatively, precytochalasin can undergo further oxidation by ccsB to yield the in-line carbonate-containing cytochalasin Z(16) (PubMed:24838010). Cytochalasin Z(16) is a precursor to cytochalasin E and cytochalasin K, whereas iso-precytochalasin is a precursor to cytochalasin Z(17) and rosellichalasin (PubMed:21983160, PubMed:24838010). The hydrolyase ccsE may catalyze hydrolysis of epoxide bond in cytochalasin E to afford cytochalasin K (PubMed:21983160). The function of ccsF has not been assigned but it may play a role in post-PKS-NRPS biosynthetic step, resistance or transport of cytochalasins and related PKS-NRPS products (PubMed:21983160).
  Evidence for the pathway: curator inference (PMID:21983160)
Member: Cytochrome P450 monooxygenase ccsD, gene ccsD, UniProt A1CLY9, EC 1.-.-.-
  Cofactors: heme
  Location: Membrane; Single-pass membrane protein
  Function: Cytochrome P450 monooxygenase; part of the gene cluster that mediates the biosynthesis of a family of the mycotoxins cytochalasins E and K (PubMed:21983160). The hybrid PKS-NRPS synthetase ccsA and the enoyl reductase ccsC are responsible for fusion of phenylalanine with an octaketide backbone and subsequent release of the stable tetramic acid precursor (PubMed:21983160, PubMed:27551732). The polyketide synthase module (PKS) of the PKS-NRPS ccsA is responsible for the synthesis of the octaketide backbone (PubMed:21983160). The downstream nonribosomal peptide synthetase (NRPS) amidates the carboxyl end of the octaketide with a phenylalanine (PubMed:21983160). A reductase-like domain (R) at the C-terminus catalyzes the reductive release of the polyketide-amino acid intermediate (PubMed:21983160). Because ccsA lacks a designated enoylreductase (ER) domain, the required activity is provided the enoyl reductase ccsC (PubMed:21983160, PubMed:27551732). Upon formation of the 11-membered carbocycle-fused perhydroisoindolone intermediate, a number of oxidative steps are required to afford the final cytochalasin E and K, including two hydroxylations at C17 and C18, one alcohol oxidation at C17, one epoxidation at C6 and C7 and two Baeyer-Villiger oxidations (PubMed:21983160). The oxidative modification at C17, C18 and the C6-C7 epoxidation are likely to be catalyzed by the two cytochrome P450 oxygenases ccsD and ccsG (PubMed:21983160). CcsD may be responsible for the epoxidation of the C6-C7 double bond (PubMed:21983160). CcsG may be responsible for the successive oxidative modifications at C17 and C18 (PubMed:21983160). The double Baeyer-Villiger oxidations of ketocytochalasin to precytochalasin and cytochalasin Z(16) are among the final steps leading to cytochalasin E and K and are catalyzed by ccsB (PubMed:21983160, PubMed:24838010). The first oxygen insertion step follows that of the classic BVMO mechanism, generating the ester precytochalasin (PubMed:24838010). Release of precytochalasin into an aqueous environment can generate the shunt product iso-precytochalasin through spontaneous isomerization (PubMed:24838010). Alternatively, precytochalasin can undergo further oxidation by ccsB to yield the in-line carbonate-containing cytochalasin Z(16) (PubMed:24838010). Cytochalasin Z(16) is a precursor to cytochalasin E and cytochalasin K, whereas iso-precytochalasin is a precursor to cytochalasin Z(17) and rosellichalasin (PubMed:21983160, PubMed:24838010). The hydrolyase ccsE may catalyze hydrolysis of epoxide bond in cytochalasin E to afford cytochalasin K (PubMed:21983160). The function of ccsF has not been assigned but it may play a role in post-PKS-NRPS biosynthetic step, resistance or transport of cytochalasins and related PKS-NRPS products (PubMed:21983160).
  Evidence for the pathway: curator inference (PMID:21983160)
Member: Hydrolyase ccsE, gene ccsE, UniProt A1CLZ0, EC 3.7.1.-
  Function: Hydrolyase; part of the gene cluster that mediates the biosynthesis of a family of the mycotoxins cytochalasins E and K (PubMed:21983160). The hybrid PKS-NRPS synthetase ccsA and the enoyl reductase ccsC are responsible for fusion of phenylalanine with an octaketide backbone and subsequent release of the stable tetramic acid precursor (PubMed:21983160, PubMed:27551732). The polyketide synthase module (PKS) of the PKS-NRPS ccsA is responsible for the synthesis of the octaketide backbone (PubMed:21983160). The downstream nonribosomal peptide synthetase (NRPS) amidates the carboxyl end of the octaketide with a phenylalanine (PubMed:21983160). A reductase-like domain (R) at the C-terminus catalyzes the reductive release of the polyketide-amino acid intermediate (PubMed:21983160). Because ccsA lacks a designated enoylreductase (ER) domain, the required activity is provided the enoyl reductase ccsC (PubMed:21983160, PubMed:27551732). Upon formation of the 11-membered carbocycle-fused perhydroisoindolone intermediate, a number of oxidative steps are required to afford the final cytochalasin E and K, including two hydroxylations at C17 and C18, one alcohol oxidation at C17, one epoxidation at C6 and C7 and two Baeyer-Villiger oxidations (PubMed:21983160). The oxidative modification at C17, C18 and the C6-C7 epoxidation are likely to be catalyzed by the two cytochrome P450 oxygenases ccsD and ccsG (PubMed:21983160). CcsD may be responsible for the epoxidation of the C6-C7 double bond (PubMed:21983160). CcsG may be responsible for the successive oxidative modifications at C17 and C18 (PubMed:21983160). The double Baeyer-Villiger oxidations of ketocytochalasin to precytochalasin and cytochalasin Z(16) are among the final steps leading to cytochalasin E and K and are catalyzed by ccsB (PubMed:21983160, PubMed:24838010). The first oxygen insertion step follows that of the classic BVMO mechanism, generating the ester precytochalasin (PubMed:24838010). Release of precytochalasin into an aqueous environment can generate the shunt product iso-precytochalasin through spontaneous isomerization (PubMed:24838010). Alternatively, precytochalasin can undergo further oxidation by ccsB to yield the in-line carbonate-containing cytochalasin Z(16) (PubMed:24838010). Cytochalasin Z(16) is a precursor to cytochalasin E and cytochalasin K, whereas iso-precytochalasin is a precursor to cytochalasin Z(17) and rosellichalasin (PubMed:21983160, PubMed:24838010). The hydrolyase ccsE may catalyze hydrolysis of epoxide bond in cytochalasin E to afford cytochalasin K (PubMed:21983160). The function of ccsF has not been assigned but it may play a role in post-PKS-NRPS biosynthetic step, resistance or transport of cytochalasins and related PKS-NRPS products (PubMed:21983160).
  Evidence for the pathway: curator inference (PMID:21983160)
Member: Diels-Alderase ccsF, gene ccsF, UniProt A1CLZ1, EC 5.5.1.-
  Function: Diels-Alderase; part of the gene cluster that mediates the biosynthesis of a family of the mycotoxins cytochalasins E and K (PubMed:21983160). The hybrid PKS-NRPS synthetase ccsA and the enoyl reductase ccsC are responsible for fusion of phenylalanine with an octaketide backbone and subsequent release of the stable tetramic acid precursor (PubMed:21983160, PubMed:27551732). The polyketide synthase module (PKS) of the PKS-NRPS ccsA is responsible for the synthesis of the octaketide backbone (PubMed:21983160). The downstream nonribosomal peptide synthetase (NRPS) amidates the carboxyl end of the octaketide with a phenylalanine (PubMed:21983160). A reductase-like domain (R) at the C-terminus catalyzes the reductive release of the polyketide-amino acid intermediate (PubMed:21983160). Because ccsA lacks a designated enoylreductase (ER) domain, the required activity is provided the enoyl reductase ccsC (PubMed:21983160, PubMed:27551732). Upon formation of the 11-membered carbocycle-fused perhydroisoindolone intermediate, a number of oxidative steps are required to afford the final cytochalasin E and K, including two hydroxylations at C17 and C18, one alcohol oxidation at C17, one epoxidation at C6 and C7 and two Baeyer-Villiger oxidations (PubMed:21983160). The oxidative modification at C17, C18 and the C6-C7 epoxidation are likely to be catalyzed by the two cytochrome P450 oxygenases ccsD and ccsG (PubMed:21983160). CcsD may be responsible for the epoxidation of the C6-C7 double bond (PubMed:21983160). CcsG may be responsible for the successive oxidative modifications at C17 and C18 (PubMed:21983160). The double Baeyer-Villiger oxidations of ketocytochalasin to precytochalasin and cytochalasin Z(16) are among the final steps leading to cytochalasin E and K and are catalyzed by ccsB (PubMed:21983160, PubMed:24838010). The first oxygen insertion step follows that of the classic BVMO mechanism, generating the ester precytochalasin (PubMed:24838010). Release of precytochalasin into an aqueous environment can generate the shunt product iso-precytochalasin through spontaneous isomerization (PubMed:24838010). Alternatively, precytochalasin can undergo further oxidation by ccsB to yield the in-line carbonate-containing cytochalasin Z(16) (PubMed:24838010). Cytochalasin Z(16) is a precursor to cytochalasin E and cytochalasin K, whereas iso-precytochalasin is a precursor to cytochalasin Z(17) and rosellichalasin (PubMed:21983160, PubMed:24838010). The hydrolyase ccsE may catalyze hydrolysis of epoxide bond in cytochalasin E to afford cytochalasin K (PubMed:21983160). The function of ccsF has not been assigned but it may play a role in post-PKS-NRPS biosynthetic step, resistance or transport of cytochalasins and related PKS-NRPS products (PubMed:21983160).
  Evidence for the pathway: curator inference (PMID:21983160)
Member: Cytochrome P450 monooxygenase ccsG, gene ccsG, UniProt A1CLZ3, EC 1.-.-.-
  Cofactors: heme
  Function: Cytochrome P450 monooxygenase; part of the gene cluster that mediates the biosynthesis of a family of the mycotoxins cytochalasins E and K (PubMed:21983160). The hybrid PKS-NRPS synthetase ccsA and the enoyl reductase ccsC are responsible for fusion of phenylalanine with an octaketide backbone and subsequent release of the stable tetramic acid precursor (PubMed:21983160, PubMed:27551732). The polyketide synthase module (PKS) of the PKS-NRPS ccsA is responsible for the synthesis of the octaketide backbone (PubMed:21983160). The downstream nonribosomal peptide synthetase (NRPS) amidates the carboxyl end of the octaketide with a phenylalanine (PubMed:21983160). A reductase-like domain (R) at the C-terminus catalyzes the reductive release of the polyketide-amino acid intermediate (PubMed:21983160). Because ccsA lacks a designated enoylreductase (ER) domain, the required activity is provided the enoyl reductase ccsC (PubMed:21983160, PubMed:27551732). Upon formation of the 11-membered carbocycle-fused perhydroisoindolone intermediate, a number of oxidative steps are required to afford the final cytochalasin E and K, including two hydroxylations at C17 and C18, one alcohol oxidation at C17, one epoxidation at C6 and C7 and two Baeyer-Villiger oxidations (PubMed:21983160). The oxidative modification at C17, C18 and the C6-C7 epoxidation are likely to be catalyzed by the two cytochrome P450 oxygenases ccsD and ccsG (PubMed:21983160). CcsD may be responsible for the epoxidation of the C6-C7 double bond (PubMed:21983160). CcsG may be responsible for the successive oxidative modifications at C17 and C18 (PubMed:21983160). The double Baeyer-Villiger oxidations of ketocytochalasin to precytochalasin and cytochalasin Z(16) are among the final steps leading to cytochalasin E and K and are catalyzed by ccsB (PubMed:21983160, PubMed:24838010). The first oxygen insertion step follows that of the classic BVMO mechanism, generating the ester precytochalasin (PubMed:24838010). Release of precytochalasin into an aqueous environment can generate the shunt product iso-precytochalasin through spontaneous isomerization (PubMed:24838010). Alternatively, precytochalasin can undergo further oxidation by ccsB to yield the in-line carbonate-containing cytochalasin Z(16) (PubMed:24838010). Cytochalasin Z(16) is a precursor to cytochalasin E and cytochalasin K, whereas iso-precytochalasin is a precursor to cytochalasin Z(17) and rosellichalasin (PubMed:21983160, PubMed:24838010). The hydrolyase ccsE may catalyze hydrolysis of epoxide bond in cytochalasin E to afford cytochalasin K (PubMed:21983160). The function of ccsF has not been assigned but it may play a role in post-PKS-NRPS biosynthetic step, resistance or transport of cytochalasins and related PKS-NRPS products (PubMed:21983160).
  Evidence for the pathway: curator inference (PMID:21983160)

Pathway: Mycotoxin biosynthesis in Aspergillus clavatus (strain ATCC 1007 / CBS 513.65 / DSM 816 / NCTC 3887 / NRRL 1 / QM 1276 / 107).
